Pathway figure: Caveolins negatively regulate signaling along the p42/44 MAPK cascade
Paper: Caveolins, Liquid-Ordered Domains, and Signal Transduction. Eric J. Smart, et al. Mol Cell Biol. 1999 Nov;19(11):7289-7304. PMC84723, FIG. 4

Caption: Caveolins negatively regulate signaling along the p42/44 MAPK cascade. Caveolae have been implicated in signaling through the p42/44 MAPK pathway. Caveolin-1 can inhibit signal transduction from the p42/44 MAPK cascade both in vitro and in vivo by acting as a natural endogenous inhibitor of EGF-R, MEK, and ERK (). Conversely, when NIH 3T3 cells are used, antisense-mediated reductions in caveolin-1 protein expression are sufficient to constitutively activate the p42/44 MAPK cascade and drive oncogenic transformation (). In normal NIH 3T3 cells, caveolin-1 expression levels are downregulated in rapidly dividing cells and dramatically upregulated at confluency. Thus, upregulation of caveolin-1 expression levels may be important in mediating normal contact inhibition and in negatively regulating the activation state of the p42/44 MAPK cascade. In accordance with these findings, the caveolin-1 gene is localized to a suspected tumor suppressor locus that is deleted in many forms of human cancer (7q31.1/D7S 522 locus) (, ).
